# DNA-directed RNA polymerase subunit beta (rpoB, b3987, UniProt P0A8V2); also called RNAP subunit beta, RNA polymerase subunit beta, Transcriptase subunit beta

Organism: Escherichia coli K-12 MG1655
EC: 2.7.7.6
Location: Cytoplasmic
General function: Involved in DNA binding
Specific function: DNA-dependent RNA polymerase catalyzes the transcription of DNA into RNA using the four ribonucleoside triphosphates as substrates

## Reactions
Adenosine triphosphate + RNA <=> Pyrophosphate + RNA
Nucleoside triphosphate + RNA <=> Pyrophosphate

## Metabolites
Adenosine triphosphate; Cytidine triphosphate; Guanosine triphosphate; Pyrophosphate; Uridine triphosphate

## Gene Ontology
Function: binding; catalytic activity; DNA binding; DNA-directed RNA polymerase activity; nucleic acid binding; nucleoside binding; nucleotidyltransferase activity; ribonucleoside binding; RNA polymerase activity; transferase activity; transferase activity, transferring phosphorus-containing groups
Process: biosynthetic process; cellular macromolecule biosynthetic process; macromolecule biosynthetic process; metabolic process; transcription; transcription, DNA-dependent

## References
PMID 8265357, PMID 9278503, PMID 7011900, PMID 16738553, PMID 2068078, PMID 6266829, PMID 377281, PMID 18723842